Regulon: Zur regulon
Organism: Streptomyces scabiei 87.22
Source: RegPrecise 3
Regulator type: Transcription factor
Regulation mode: repressor
Size: 12 genes in 4 operons
Method: comparative genomics reconstruction; positions are relative to the first gene's start codon
Biological process: Zinc homeostasis
Effector: Zinc ion, (Zn2+)
Regulator family: FUR
Regulator locus tag: SCAB_61951
Regulog: Zur - Streptomycetaceae

Regulated operons:
Operon znuA-znuC-znuB-zur
  Sites: TGTTGACAATCGTTTCCAGAT at -39 (score 5); AGATGAAAATGACTGTCATGA at -17 (score 5.1)
  znuA (SCAB_61981): Zinc ABC transporter, periplasmic-binding protein ZnuA
  znuC (SCAB_61971): Zinc ABC transporter, ATP-binding protein ZnuC
  znuB (SCAB_61961): Zinc ABC transporter, inner membrane permease protein ZnuB
  zur (SCAB_61951): Zinc homeostasis transcriptional regulator Zur, Fur family
Operon rpmF2
  Site: TAATGGGATCCATTTTCATGT at -64 (score 5.1)
  rpmF2 (SCAB_41531): LSU ribosomal protein L32p
Operon rpmG2-rpmE2-yciC-rpsR2
  Site: AAATGGAATTCATTTTCAGTA at -31 (score 5.9)
  rpmG2 (SCAB_40001): LSU ribosomal protein L33p
  rpmE2 (SCAB_39991): LSU ribosomal protein L31p
  yciC (SCAB_39981): Putative metal chaperone, involved in Zn homeostasis, GTPase of COG0523 family
  rpsR2 (SCAB_39971): SSU ribosomal protein S18p
Operon rpmB2-rpsN2-SC03431
  Site: TACTGAAAATGAATTCCATTT at -66 (score 5.9)
  rpmB2 (SCAB_40011): LSU ribosomal protein L28p
  rpsN2 (SCAB_40021): SSU ribosomal protein S14p
  SC03431 (SCAB_40031): possible membrane protein
